L-tryptophan biosynthesis in Rhodopseudomonas palustris (strain BisB18)

Class: Amino-acid biosynthesis

Sub-pathway: L-tryptophan from chorismate
Step 2 of 5: Anthranilate phosphoribosyltransferase, gene trpD (RPC_2467), UniProt Q215B8, EC 2.4.2.18
  N-(5-phospho-beta-D-ribosyl)anthranilate + diphosphate = 5-phospho-alpha-D-ribose 1-diphosphate + anthranilate [RHEA:11768]
  Cofactors: Mg(2+)
  Function: Catalyzes the transfer of the phosphoribosyl group of 5-phosphorylribose-1-pyrophosphate (PRPP) to anthranilate to yield N-(5'-phosphoribosyl)-anthranilate (PRA).
  Evidence for the pathway: by sequence model
Step 3 of 5: N-(5'-phosphoribosyl)anthranilate isomerase, gene trpF (RPC_0393), UniProt Q21CB8, EC 5.3.1.24
  N-(5-phospho-beta-D-ribosyl)anthranilate = 1-(2-carboxyphenylamino)-1-deoxy-D-ribulose 5-phosphate [RHEA:21540]
  Evidence for the pathway: by sequence model
Step 4 of 5: Indole-3-glycerol phosphate synthase, gene trpC (RPC_2466), UniProt Q215B9, EC 4.1.1.48
  1-(2-carboxyphenylamino)-1-deoxy-D-ribulose 5-phosphate + H(+) = (1S,2R)-1-C-(indol-3-yl)glycerol 3-phosphate + CO2 + H2O [RHEA:23476]
  Evidence for the pathway: by sequence model
Step 5 of 5: Tryptophan synthase beta chain, gene trpB (RPC_0392), UniProt Q21CB9, EC 4.2.1.20
  (1S,2R)-1-C-(indol-3-yl)glycerol 3-phosphate + L-serine = D-glyceraldehyde 3-phosphate + L-tryptophan + H2O [RHEA:10532]
  Cofactors: pyridoxal 5'-phosphate
  Function: The beta subunit is responsible for the synthesis of L-tryptophan from indole and L-serine.
  Evidence for the pathway: by sequence model
